Organism: Shewanella baltica (strain OS155 / ATCC BAA-1091)

Sub-pathway: 1-deoxy-D-xylulose 5-phosphate from D-glyceraldehyde 3-phosphate and pyruvate
Step 1 of 1: 1-deoxy-D-xylulose-5-phosphate synthase, gene dxs (Sbal_1357), UniProt A3D2B2, EC 2.2.1.7
  D-glyceraldehyde 3-phosphate + pyruvate + H(+) = 1-deoxy-D-xylulose 5-phosphate + CO2 [RHEA:12605]
  Cofactors: Mg(2+), thiamine diphosphate
  Evidence for the pathway: by sequence model

Pathway: 1-deoxy-D-xylulose 5-phosphate biosynthesis (metabolic intermediate biosynthesis) in Shewanella baltica (strain OS155 / ATCC BAA-1091).
